Organism: Mus musculus
Source: miRTarBase
Content: experimentally tested microRNA to target interactions; genes are those of the organism named

Weak evidence from HITS-CLIP, PMID 21258322 (14):
- Cln8 (CLN8 transmembrane ER and ERGIC protein)
- Rad51d (RAD51 paralog D)
- Utp23 (UTP23 small subunit processome component)
- Nucleolin (nucleolin multifunctional protein)
- Slc7a14 (solute carrier family 7 (cationic amino acid transporter, y+ system), member 14)
- Amy2a4 (amylase 2a4)
- Colec12 (collectin sub-family member 12)
- Rhpn2 (rhophilin, Rho GTPase binding protein 2)
- Terf2ip (telomeric repeat binding factor 2, interacting protein)
- Lats1 (large tumor suppressor)
- Acnat1 (acyl-coenzyme A amino acid N-acyltransferase 1)
- Amy2a3 (amylase 2a3)
- 1810030O07Rik (RIKEN cDNA 1810030O07 gene)
- Amy2a2 (amylase 2a2)

Weak evidence from HITS-CLIP, PMID 23142080 (3):
- Kif21b (kinesin family member 21B)
- Tyw2 (tRNA wybutosine-synthesizing protein 2)
- Luzp2 (leucine zipper protein 2)

microRNA: mmu-miR-3073a-5p
